Caption: SARS-CoV-2 infection and microbiota. Although the viral mechanism of action in microbiota is not fully understood, the downregulation of ACE2 induced by SARS-CoV-2 infection limits the activity of the mammalian target of rapamycin (mTOR) pathway by reducing the absorption of tryptophan. This process results in a reduced secretion of the AMP which in turn, due to the loss of immunological tolerance, leads to dysbiosis, i.e., a reduced biodiversity of eubacteria and an increase in pathogenic bacteria which release toxic peptides. In this dysbiotic environment the production of IL-17 and IL-22, induce the differentiation of Th1 and Th17 cells which release pro-inflammatory cytokines. In this case, interstitial dendritic cells (DC) and gut specialized M cells produce inflammatory cytokines, such as TNF-α which transform T naïve cells into IL-1β secreting T cells (Th1) and in IL-17 producing T cells (Th17) mediating the inflammatory response with activation of inflammatory macrophages M1. T helper 2 stimulate B cells to produce IgG and IgA. The downregulation of ACE2 leads to a series of negative cascade effects including an increased inflammation resulting in damage to the tight junctions of the intestinal barrier, apoptosis, vasculitis and thrombosis. Modified from .
Paper: Mechanisms of Action of Ozone Therapy in Emerging Viral Diseases: Immunomodulatory Effects and Therapeutic Advantages With Reference to SARS-CoV-2. Alessandra Cenci, et al. Front Microbiol. 2022;13:871645. PMC9069003, F7
Pathway figure: Action of Ozone Therapy in Emerging Viral Diseases: Immunomodulatory Effects and Therapeutic Advantages With Reference to SARS-CoV-2
